MNXR155966: reaction in the MetaNetX namespace

Reaction: 3237 diphosphate + 4400 ADP + 4400 phosphate = 987 dATP + 631 dGTP + 631 dCTP + 987 dTTP + 4400 ATP
Not balanced or not checked.
Compounds:
- diphosphate (MNXM11; chebi:33019), HO7P2, charge -3, SMILES [H]OP(=O)([O-])OP(=O)([O-])[O-]
- ADP (MNXM40333; chebi:456216), C10H12N5O10P2, charge -3, SMILES NC1=NC=NC2=C1N=CN2[C@@H]1O[C@H](COP(=O)([O-])OP(=O)([O-])[O-])[C@@H](O)[C@H]1O
- phosphate (MNXM9; chebi:43474), HO4P, charge -2, SMILES [H]OP(=O)([O-])[O-]
- dATP (MNXM286; chebi:61404), C10H12N5O12P3, charge -4, SMILES NC1=NC=NC2=C1N=CN2[C@H]1C[C@H](O)[C@@H](COP(=O)([O-])OP(=O)([O-])OP(=O)([O-])[O-])O1
- dGTP (MNXM344; chebi:61429), C10H12N5O13P3, charge -4, SMILES NC1=NC2=C(N=CN2[C@H]2C[C@H](O)[C@@H](COP(=O)([O-])OP(=O)([O-])OP(=O)([O-])[O-])O2)C(=O)N1
- dCTP (MNXM360; chebi:61481), C9H12N3O13P3, charge -4, SMILES NC1=NC(=O)N([C@H]2C[C@H](O)[C@@H](COP(=O)([O-])OP(=O)([O-])OP(=O)([O-])[O-])O2)C=C1
- dTTP (MNXM394; chebi:37568), C10H13N2O14P3, charge -4, SMILES CC1=CN([C@H]2C[C@H](O)[C@@H](COP(=O)([O-])OP(=O)([O-])OP(=O)([O-])[O-])O2)C(=O)NC1=O
- ATP (MNXM3; chebi:30616), C10H12N5O13P3, charge -4, SMILES NC1=NC=NC2=C1N=CN2[C@@H]1O[C@H](COP(=O)([O-])OP(=O)([O-])OP(=O)([O-])[O-])[C@@H](O)[C@H]1O

The same reaction in each source database:
- BiGG DNA: 4.4 ADP C10H12N5O10P2 + 4.4 Phosphate + 3.237 Diphosphate = 4.4 ATP C10H12N5O13P3 + 0.987 DATP C10H12N5O12P3 + 0.631 DCTP C9H12N3O13P3 + 0.631 DGTP C10H12N5O13P3 + 0.987 DTTP C10H13N2O14P3
